a trans-keto-C61-meroacyl-[acp] (cpd28605) in ModelSEED biochemistry

formula C74H140N3O10PR2S, charge 0; SMILES *[NH2+][C@@H](COP(=O)([O-])OCC(C)(C)[C@@H](O)C(=O)NCCC(=O)NCCSC(=O)CCCCCCCCCCCCCCCCCCC1CC1C(C)CCCCCCCCCCCCCCCCC(=O)C(C)CCCCCCCCCCCCCCCCC)C(*)=O

Synonyms: trans-20-CP-22-Me-39-keto-40-Me-C61-ACPs

MetaCyc trans-20-CP-22-Me-39-keto-40-Me-C61-ACPs

Formed in:
- a trans-delta20-39-hydroxy-40-methyl-C60:1-[acp] <=> 2 H+ + a trans-keto-C61-meroacyl-[acp] (rxn26638, EC 2.1.1.-)
- a trans-delta20-39-oxo-40-methyl-C60:1-[acp] <=> a trans-keto-C61-meroacyl-[acp] (rxn43716)
Consumed in:
- ATP + a trans-keto-C61-meroacyl-[acp] <=> ADP + Phosphate + ACP + CPD1G-408 (rxn26652, EC 2.3.1.86)
- H2O + ATP + a trans-keto-C61-meroacyl-[acp] <=> PPi + ACP + CPD1G-408 (rxn46900)